Deanol
KEGG drug group DG00977

Class:
- Neuropsychiatric agent
- DG01972  Nootropic

Members:
- D07777  Deanol (BAN)
- D07778  Deanol aceglumate (INN)
- D07779  Deanol acetamidobenzoate

Comment:
- ATC code: N06BX04
